PJA1 (praja ring finger 1)
Signalling relations curated in SPIKE. Organism: Homo sapiens.

Downstream: PJA1 inhibits (-) SPTBN1 by ubiquitination [Saha 2006, PMID 16247473]
Interacts with: GSR (IP) [PMID 16169070]; MAGED1 (IP) [PMID 16713569]; ATP5F1C (IP) [PMID 16169070]; SPTBN1 [PMID 16247473]; HNRNPL (IP) [PMID 16169070]; ASCC2 (IP) [PMID 16169070]; KIF22 (IP) [PMID 16169070]; RIBC2 (IP) [PMID 16169070]; ZNF440 (IP) [PMID 16169070]